Relations of Homo sapiens ARSG in Comparative Toxicogenomics Database, through Pathway Commons
Gene-to-gene relations here were derived automatically, often by joining two papers through a shared chemical. They need not mean that one gene acts on the other.

ARSG has its expression controlled by INS [PMID 28628672]; NOG [PMID 27188386].
ARSG is affected by 17beta-hydroxy-5alpha-androstan-3-one [PMID 29581250]; 2,3,7,8-tetrachlorodibenzodioxine [PMID 20106945, 21632981, 32109520]; 3-isobutyl-1-methyl-7H-xanthine [PMID 28628672]; 4,4'-sulfonyldiphenol [PMID 28628672]; N(alpha)-methyl-L-tryptophan [PMID 31054353]; N-Nitrosopyrrolidine [PMID 32234424]; Yessotoxin [PMID 30679557]; aflatoxin B1 [PMID 30157460]; aristolochic acid A [PMID 33212167]; azoxystrobin [PMID 33512557]; benzo[a]pyrene [PMID 22316170, 27195522, 27901495, 30157460]; benzo[e]pyrene [PMID 30157460]; bis(2-ethylhexyl) phthalate [PMID 31163220]; bisphenol F [PMID 28628672]; copper(II) sulfate [PMID 19549813]; cyclosporin A [PMID 21632981, 25562108]; deguelin [PMID 33512557]; dexamethasone [PMID 28628672]; dorsomorphin [PMID 27188386]; doxorubicin [PMID 29803840]; ethanol [PMID 28986285]; indometacin [PMID 28628672]; leflunomide [PMID 28988120]; methapyrilene [PMID 30157460]; methylmercury chloride [PMID 28001369].
ARSG is affected by ozone [PMID 35430440]; phenylmercury acetate [PMID 26272509, 27188386]; propanal [PMID 26079696]; quercetin [PMID 21632981]; rotenone [PMID 29955902]; sunitinib [PMID 31533062]; thifluzamide [PMID 33512557]; torkinib [PMID 30679557]; trichostatin A [PMID 24935251, 26272509]; tris(2-butoxyethyl) phosphate [PMID 29024780]; valproic acid [PMID 23179753, 26272509, 27188386, 29154799].